Curated chemical-gene interactions, Comparative Toxicogenomics Database
Organism: Homo sapiens

The compound results in decreased phosphorylation of protein:
- MAP2K1, MAP2K2 (PMID 16123214)

The compound results in decreased expression of protein:
- BIRC5 (PMID 16123214)

The compound results in increased activity of protein:
- CASP7 (PMID 18485224)

The compound results in increased expression of protein:
- DDIT3 (PMID 18485224)

The compound results in increased cleavage of protein:
- PARP1 (PMID 16123214)

Interactions in context:
- the compound results in increased cleavage of and results in increased activity of CASP3 protein (PMID 16123214)
- the compound inhibits the reaction [IL6 protein results in increased phosphorylation of MAP2K1 protein] (PMID 16123214)
- the compound inhibits the reaction [IL6 protein results in increased phosphorylation of MAP2K2 protein] (PMID 16123214)
- the compound inhibits the reaction [IL6 protein results in increased phosphorylation of STAT3 protein] (PMID 16123214)

Effects on cell and tissue processes:
- the compound results in decreased cell population proliferation, in Neuroglia, Cell Line, Tumor (PMID 18485224)
- the compound results in decreased cell population proliferation, in Pancreas, Cell Line, Tumor (PMID 18485224)

Compound: 2,5-dimethylcelecoxib (MeSH C506698)
